A compound

Properties
  Formula: C15H24
  Exact mass: 204.1878
  Mol weight: 204.35

Reactions
  (S)-beta-Bisabolene <=> this compound (R09625, EC 5.5.1.17)
  this compound + 3 Oxygen + 3 [Reduced NADPH---hemoprotein reductase] <=> Zealexin A1 + 4 H2O + 3 [Oxidized NADPH---hemoprotein reductase] (R12226, EC 1.14.14.160)
  this compound + Oxygen + [Reduced NADPH---hemoprotein reductase] <=> [(4S)-4-(5,5-Dimethylcyclohex-1-en-1-yl)-cyclohex-1-en-1-yl]methanol + H2O + [Oxidized NADPH---hemoprotein reductase] (R12227, EC 1.14.14.160)

Pathways
  Sesquiterpenoid and triterpenoid biosynthesis (map00909)

Classification
  Phytochemical compounds > Terpenoids > Sesquiterpenoids (C15) > Bisabolanes

Name of this compound: (S)-beta-Macrocarpene
KEGG compound C19752
Also called: (1'S)-4',5,5-Trimethyl-1,1'-bi(cyclohexane)-1,3'-diene

Cross-references
  PubChem: 135626219
